Regulon: rplT regulon
Organism: Bacillus subtilis subsp. subtilis str. 168
Source: Abasy Atlas
Regulator gene: BSU28850, ribosomal protein L20

Repressed targets (4):
- rpmI (BSU28860), 50S ribosomal protein L35: weak evidence
- ysdA (BSU28840), hypothetical protein: weak evidence
- rplT (BSU28850), 50S ribosomal protein L20: weak evidence
- infC (BSU28870), translation initiation factor IF-3: weak evidence
